Relations of Homo sapiens SDHB in Comparative Toxicogenomics Database, through Pathway Commons
Pathway Commons computed the links between genes from records about chemicals. Many just mean that two genes share a chemical or a treatment in the cited papers.

SDHB has its expression controlled by BACH1 [PMID 36096218]; ESR2 [PMID 20884965]; MTERF3 [PMID 35904214].
SDHB has its state changed by OGA.
SDHB is affected by Arsenic [PMID 25304211]; Arsenic Trioxide [PMID 25419056]; Bisphenol B [PMID 34186270]; Delta(9)-tetrahydrocannabinol [PMID 29691375]; N-Acetyl-S-(1,2-dichlorovinyl)-cysteine [PMID 16844155]; N-methyl-4-phenylpyridinium [PMID 26102036, 35904214]; Resveratrol [PMID 24365713, 25394648, 25505154]; acrolein [PMID 32699268]; all-trans-retinoic acid [PMID 17218384]; alpha-pinene [PMID 32699268]; atrazine [PMID 18522720, 22378314]; azoxystrobin [PMID 33512557]; benzo[a]pyrene [PMID 27901495, 32234424]; bisphenol A [PMID 25772901, 31601247, 33376534, 34186270, 37567409]; bisphenol F [PMID 34186270]; chloropicrin [PMID 26352163]; cyclosporin A [PMID 20106945]; disodium selenite [PMID 18175754]; enzyme inhibitor [PMID 23301498]; fenofibrate [PMID 24752549]; flavouring agent [PMID 32783911]; fulvestrant [PMID 31601247]; genistein [PMID 20884965]; isobutanol [PMID 29432896]; ivermectin [PMID 32959892].
SDHB is affected by lead(0) [PMID 36096218]; lipopolysaccharide [PMID 31059760]; nickel dichloride [PMID 26378417]; ochratoxin A [PMID 34481902]; oxaliplatin [PMID 17762391]; ozone [PMID 32699268]; paracetamol [PMID 29067470, 31059760]; perfluorooctanoic acid [PMID 26879310]; picoxystrobin [PMID 33512557]; pyrimidifen [PMID 33512557]; rotenone [PMID 33512557]; sodium arsenite [PMID 27908234]; valproic acid [PMID 29154799]; volatile organic compound [PMID 32699268]; zidovudine [PMID 16894629].